LIN7B (Homo sapiens): relations recorded in Comparative Toxicogenomics Database
Pathway Commons computed the links between genes from records about chemicals. Many just mean that two genes share a chemical or a treatment in the cited papers.

LIN7B is affected by 17beta-hydroxy-5alpha-androstan-3-one [PMID 29581250]; CGP 52608 [PMID 28238834]; Lactic Acid [PMID 30851411]; N(alpha)-methyl-L-tryptophan [PMID 31054353]; acrylamide [PMID 32763439]; all-trans-retinoic acid [PMID 23724009]; cyclosporin A [PMID 22147139]; doxorubicin [PMID 29803840]; hydrogen peroxide [PMID 20044591]; lead(0) [PMID 28903495]; methyl methanesulfonate [PMID 23649840]; nickel atom [PMID 25583101]; perfluorooctanoic acid [PMID 37738295]; sunitinib [PMID 31533062]; valproic acid [PMID 19136453, 20546886, 21427059, 29154799].
LIN7B is in a complex with RORA.